Candidate Homo sapiens genes, from OCR of the figure and alias matching: SOS1, GRB2, GAB1, SOCS3, STAT3, SOCS1
Candidate Mus musculus genes, from OCR of the figure and alias matching: ras, Sos1, Grb2, Gab1, Socs3, Stat3, Socs1

Caption: To activate signaling, IL-6 requires two different receptors, IL-6R and gp130. IL-6 can bind to membrane-bound IL-6R (mIL-6R, classic signaling) or soluble IL-6R (sIL-6R, trans-signaling) or be presented by T cells through mIL-6R expressed on dendritic cells (trans-presentation). In all three modes of IL-6R signaling, a hexamer complex with gp130 is formed. IL-6 binding activates two main pathways: the JAK–MAPK pathway and JAK–STAT3 pathway. A tyrosine motif in the gp130 intracellular region exerts biological activities. To eliminate gp130 signaling activation, the expression of two cytokine receptor signaling inhibitors, SOCS1 and SOCS3, is induced by IL-6 signaling. Tocilizumab, an anti-human IL-6R monoclonal antibody, inhibits all three modes of IL-6R signaling, whereas soluble gp130 (sgp130) blocks only trans-signaling as a buffer system in the blood.
Paper: Interplay between interleukin-6 signaling and the vascular endothelium in cytokine storms. Sujin Kang, et al. Exp Mol Med. 2021 Jul;53(7):1116-1123. PMC8273570, F1
Pathway figure: Three modes of IL-6R signaling and their associated intracellular pathways
